glycolipid desaturation

Organism: Arabidopsis thaliana
Source: AraCyc PMN 17

Steps:
1. 1-18:1-2-16:0-monogalactosyldiacylglycerol + dioxygen + 2 reduced ferredoxin [iron-sulfur] cluster + 2 H+ => 1-18:2-2-16:0-monogalactosyldiacylglycerol + 2 H2O + 2 oxidized ferredoxin [iron-sulfur] cluster (EC 1.14.19.23; RXN-8294)
   no enzyme is linked to this step in the database
2. 1-18:2-2-16:0-monogalactosyldiacylglycerol + dioxygen + 2 reduced ferredoxin [iron-sulfur] cluster + 2 H+ => 1-18:3-2-16:0-monogalactosyldiacylglycerol + 2 H2O + 2 oxidized ferredoxin [iron-sulfur] cluster (EC 1.14.19.35; RXN-8295)
   enzyme: ω-3 fatty acid desaturase, encoded by fad7 (AT3G11170.1)
3. 1-18:3-2-16:0-monogalactosyldiacylglycerol + dioxygen + 2 reduced ferredoxin [iron-sulfur] cluster + 2 H+ => 1-18:3-2-16:1-monogalactosyldiacylglycerol + 2 H2O + 2 oxidized ferredoxin [iron-sulfur] cluster (EC 1.14.19.42; RXN-8307)
   enzyme: palmitoyl-[glycerolipid] 7-desaturase, encoded by AT3G15870
4. 1-18:2-2-16:0-monogalactosyldiacylglycerol + dioxygen + 2 reduced ferredoxin [iron-sulfur] cluster + 2 H+ => 1-18:2-2-16:1-monogalactosyldiacylglycerol + 2 H2O + 2 oxidized ferredoxin [iron-sulfur] cluster (EC 1.14.19.42; RXN-8304)
   enzyme: palmitoyl-[glycerolipid] 7-desaturase, encoded by AT3G15870
   follows step 1
5. 1-18:1-2-16:0-monogalactosyldiacylglycerol + dioxygen + 2 reduced ferredoxin [iron-sulfur] cluster + 2 H+ => 1-18:1-2-16:1-monogalactosyldiacylglycerol + 2 H2O + 2 oxidized ferredoxin [iron-sulfur] cluster (EC 1.14.19.42; RXN-1728)
   enzyme: palmitoyl-[glycerolipid] 7-desaturase, encoded by AT3G15870
6. 1-18:1-2-16:1-monogalactosyldiacylglycerol + dioxygen + 2 reduced ferredoxin [iron-sulfur] cluster + 2 H+ => 1-18:2-2-16:1-monogalactosyldiacylglycerol + 2 H2O + 2 oxidized ferredoxin [iron-sulfur] cluster (EC 1.14.19.23; RXN-8296)
   no enzyme is linked to this step in the database
7. 1-18:2-2-16:1-monogalactosyldiacylglycerol + dioxygen + 2 reduced ferredoxin [iron-sulfur] cluster + 2 H+ => 1-18:3-2-16:1-monogalactosyldiacylglycerol + 2 H2O + 2 oxidized ferredoxin [iron-sulfur] cluster (EC 1.14.19.35; RXN-8297)
   enzyme: ω-3 fatty acid desaturase, encoded by fad7 (AT3G11170.1)
   follows step 4
8. 1-18:3-2-16:1-monogalactosyldiacylglycerol + dioxygen + 2 reduced ferredoxin [iron-sulfur] cluster + 2 H+ => 1-18:3-2-16:2-monogalactosyldiacylglycerol + 2 H2O + 2 oxidized ferredoxin [iron-sulfur] cluster (EC 1.14.19.23; RXN-8308)
   no enzyme is linked to this step in the database
   follows step 3
9. 1-18:1-2-16:1-monogalactosyldiacylglycerol + dioxygen + 2 reduced ferredoxin [iron-sulfur] cluster + 2 H+ => 1-18:1-2-16:2-monogalactosyldiacylglycerol + 2 H2O + 2 oxidized ferredoxin [iron-sulfur] cluster (EC 1.14.19.23; RXN-8302)
   no enzyme is linked to this step in the database
   follows step 5
10. 1-18:1-2-16:2-monogalactosyldiacylglycerol + dioxygen + 2 reduced ferredoxin [iron-sulfur] cluster + 2 H+ => 1-18:2-2-16:2-monogalactosyldiacylglycerol + 2 H2O + 2 oxidized ferredoxin [iron-sulfur] cluster (EC 1.14.19.23; RXN-8298)
   no enzyme is linked to this step in the database
11. 1-18:2-2-16:2-monogalactosyldiacylglycerol + dioxygen + 2 reduced ferredoxin [iron-sulfur] cluster + 2 H+ => 1-18:3-2-16:2-monogalactosyldiacylglycerol + 2 H2O + 2 oxidized ferredoxin [iron-sulfur] cluster (EC 1.14.19.35; RXN-8299)
   enzyme: ω-3 fatty acid desaturase, encoded by fad7 (AT3G11170.1)
12. 1-18:3-2-16:2-monogalactosyldiacylglycerol + dioxygen + 2 reduced ferredoxin [iron-sulfur] cluster + 2 H+ => 1-18:3-2-16:3-monogalactosyldiacylglycerol + 2 H2O + 2 oxidized ferredoxin [iron-sulfur] cluster (EC 1.14.19.35; RXN-8309)
   enzyme: ω-3 fatty acid desaturase, encoded by fad7 (AT3G11170.1)
   follows step 8
13. 1-18:1-2-16:2-monogalactosyldiacylglycerol + dioxygen + 2 reduced ferredoxin [iron-sulfur] cluster + 2 H+ => 1-18:1-2-16:3-monogalactosyldiacylglycerol + 2 H2O + 2 oxidized ferredoxin [iron-sulfur] cluster (EC 1.14.19.35; RXN-8303)
   enzyme: ω-3 fatty acid desaturase, encoded by fad7 (AT3G11170.1)
   follows step 9
14. 1-18:1-2-16:3-monogalactosyldiacylglycerol + dioxygen + 2 reduced ferredoxin [iron-sulfur] cluster + 2 H+ => 1-18:2-2-16:3-monogalactosyldiacylglycerol + 2 H2O + 2 oxidized ferredoxin [iron-sulfur] cluster (EC 1.14.19.23; RXN-8300)
   no enzyme is linked to this step in the database
15. 1-18:2-2-16:1-monogalactosyldiacylglycerol + dioxygen + 2 reduced ferredoxin [iron-sulfur] cluster + 2 H+ => 1-18:2-2-16:2-monogalactosyldiacylglycerol + 2 H2O + 2 oxidized ferredoxin [iron-sulfur] cluster (EC 1.14.19.23; RXN-8305)
   no enzyme is linked to this step in the database
   follows step 4
16. 1-18:2-2-16:2-monogalactosyldiacylglycerol + dioxygen + 2 reduced ferredoxin [iron-sulfur] cluster + 2 H+ => 1-18:2-2-16:3-monogalactosyldiacylglycerol + 2 H2O + 2 oxidized ferredoxin [iron-sulfur] cluster (EC 1.14.19.35; RXN-8306)
   enzyme: ω-3 fatty acid desaturase, encoded by fad7 (AT3G11170.1)
   follows step 10
17. 1-18:2-2-16:3-monogalactosyldiacylglycerol + dioxygen + 2 reduced ferredoxin [iron-sulfur] cluster + 2 H+ => 1-18:3-2-16:3-monogalactosyldiacylglycerol + 2 H2O + 2 oxidized ferredoxin [iron-sulfur] cluster (EC 1.14.19.35; RXN-8301)
   enzyme: ω-3 fatty acid desaturase, encoded by fad7 (AT3G11170.1)
   follows step 14
18. 1-18:2-2-18:2-monogalactosyldiacylglycerol + dioxygen + 2 reduced ferredoxin [iron-sulfur] cluster + 2 H+ => 1-18:3-2-18:2-monogalactosyldiacylglycerol + 2 H2O + 2 oxidized ferredoxin [iron-sulfur] cluster (EC 1.14.19.35; RXN-8366)
   enzyme: ω-3 fatty acid desaturase, encoded by fad7 (AT3G11170.1)
19. 1-18:3-2-18:2-monogalactosyldiacylglycerol + dioxygen + 2 reduced ferredoxin [iron-sulfur] cluster + 2 H+ => 1-18:3-2-18:3-monogalactosyldiacylglycerol + 2 H2O + 2 oxidized ferredoxin [iron-sulfur] cluster (EC 1.14.99.35; RXN-8369)
   enzyme: ω-3 fatty acid desaturase, encoded by fad7 (AT3G11170.1)
20. 1-18:2-2-18:2-monogalactosyldiacylglycerol + dioxygen + 2 reduced ferredoxin [iron-sulfur] cluster + 2 H+ => 1-18:2-2-18:3-monogalactosyldiacylglycerol + 2 H2O + 2 oxidized ferredoxin [iron-sulfur] cluster (EC 1.14.19.35; RXN-8367)
   enzyme: ω-3 fatty acid desaturase, encoded by fad7 (AT3G11170.1)
21. 1-18:2-2-18:3-monogalactosyldiacylglycerol + dioxygen + 2 reduced ferredoxin [iron-sulfur] cluster + 2 H+ => 1-18:3-2-18:3-monogalactosyldiacylglycerol + 2 H2O + 2 oxidized ferredoxin [iron-sulfur] cluster (EC 1.14.19.35; RXN-8368)
   enzyme: ω-3 fatty acid desaturase, encoded by fad7 (AT3G11170.1)
22. 1-18:1-2-16:0-digalactosyldiacylglycerol + dioxygen + 2 reduced ferredoxin [iron-sulfur] cluster + 2 H+ => 1-18:2-2-16:0-digalactosyldiacylglycerol + 2 H2O + 2 oxidized ferredoxin [iron-sulfur] cluster (EC 1.14.19.23; RXN-8363)
   no enzyme is linked to this step in the database
23. 1-18:2-2-16:0-digalactosyldiacylglycerol + dioxygen + a reduced electron acceptor => 1-18:3-2-16:0-digalactosyldiacylglycerol + 2 H2O + an oxidized electron acceptor (EC 1.14.19.35; RXN-8364)
   enzyme: ω-3 fatty acid desaturase, encoded by fad7 (AT3G11170.1)
24. 1-18:2-2-18:2-digalactosyldiacylglycerol + dioxygen + 2 reduced ferredoxin [iron-sulfur] cluster + 2 H+ => 1-18:2-2-18:3-digalactosyldiacylglycerol + 2 H2O + 2 oxidized ferredoxin [iron-sulfur] cluster (EC 1.14.19.35; RXN-8313)
   enzyme: ω-3 fatty acid desaturase, encoded by fad7 (AT3G11170.1)
25. 1-18:2-2-18:3-digalactosyldiacylglycerol + dioxygen + 2 reduced ferredoxin [iron-sulfur] cluster + 2 H+ => 1-18:3-2-18:3-digalactosyldiacylglycerol + 2 H2O + 2 oxidized ferredoxin [iron-sulfur] cluster (EC 1.14.19.35; RXN-8314)
   enzyme: ω-3 fatty acid desaturase, encoded by fad7 (AT3G11170.1)
26. 1-18:2-2-18:2-digalactosyldiacylglycerol + dioxygen + 2 reduced ferredoxin [iron-sulfur] cluster + 2 H+ => 1-18:3-2-18:2-digalactosyldiacylglycerol + 2 H2O + 2 oxidized ferredoxin [iron-sulfur] cluster (EC 1.14.19.35; RXN-8310)
   enzyme: ω-3 fatty acid desaturase, encoded by fad7 (AT3G11170.1)
27. 1-18:3-2-18:2-digalactosyldiacylglycerol + dioxygen + 2 reduced ferredoxin [iron-sulfur] cluster + 2 H+ => 1-18:3-2-18:3-digalactosyldiacylglycerol + 2 H2O + 2 oxidized ferredoxin [iron-sulfur] cluster (EC 1.14.19.35; RXN-8311)
   enzyme: ω-3 fatty acid desaturase, encoded by fad7 (AT3G11170.1)
28. 1-16:0-2-18:2-digalactosyldiacylglycerol + dioxygen + 2 reduced ferredoxin [iron-sulfur] cluster + 2 H+ => 1-16:0-2-18:3-digalactosyldiacylglycerol + 2 H2O + 2 oxidized ferredoxin [iron-sulfur] cluster (EC 1.14.19.35; RXN-8365)
   enzyme: ω-3 fatty acid desaturase, encoded by fad7 (AT3G11170.1)

Genes (13): FAD7, AT3G15870, FAD5, ADS1, AT1G06090, AT1G06100, AT1G06120, ADS4, ADS2, AT1G06360, FAD6, FAD8, FdC1

Identifier: PWY-782
Pathway class: Glycolipid Biosynthesis
Linked pathways: 1-18:2-2-18:2-monogalactosyldiacylglycerol -> galactolipid biosynthesis I; 1-16:0-2-18:2-digalactosyldiacylglycerol -> galactolipid biosynthesis I; 1-18:1-2-16:0-digalactosyldiacylglycerol -> galactolipid biosynthesis I; 1-18:2-2-18:2-digalactosyldiacylglycerol -> galactolipid biosynthesis I; 1-18:1-2-16:0-monogalactosyldiacylglycerol -> galactolipid biosynthesis I
References: PMID 10677432

Summary:
Supporting evidence for this pathway in Arabidopsis thaliana col: This pathway is on the list of Ubiquitous Plant Pathways (UPP) that was generated for the COMET project, which includes pathways that are thought to be present in all or most land plants. All UPP pathways are automatically imported into databases regardless of Pathologic predictions. Summary from MetaCyc: Fatty acids constitute a major component of plant membranes in the form of glycerolipids, mainly phosphoglycerolipids and glycosylglycerolipids. The majority of them have C16 or C18 carbon chains and are attached to the sn-1 and sn-2 positions of the glycerol backbone. In Arabidopsis, the major fatty acids are C16:0, C16:1, C16:2, C16:3, C18:1, C18:2, and C18:3. Unsaturated fatty acids are significant to membrane functions such as photosynthesis and cold tolerance. C16:3 and C18:3 together make up more than 90% of the fatty acid content of monogalactosyldiacylglycerol (MGDG), a major glycosylglycerolipid of leaf chloroplast membranes. C18:1 is desaturated from C18:0 in the form of stearoyl-ACP (oleate biosynthesis I (plants)) and is subsequently incorporated into glycerolipids. The rest of the unsaturated fatty acids, C16:1, C16:2, C16:3, C18:2 and C18:3, on the other hand, are desaturated from C16:0 or C18:1 after C16:0 and C18:1 are incorporated into glycerolipids. These latter desaturation processes are catalyzed by membrane-bound fatty acid desaturases, and occur in chloroplasts and ER. Fatty acid desaturation is best studied in Arabidopsis using desaturase mutants. The depicted glycosylglyceride desaturation pathway illustrates the biosynthesis of 18:3-16:3-MGDG and 18:3-18:3-DGDG, the two most abundant glycosylglycerolipid found in chloroplast membranes. It is noteworthy that desaturation occurs on both sn-1 and sn-2 acyl chains, and that the order of the desaturation steps on one chain versus the other is not known. Here, all the possible steps are presented.
